Relations of Homo sapiens STX16-NPEPL1 in Comparative Toxicogenomics Database, through Pathway Commons

STX16-NPEPL1 is affected by acrylamide [PMID 32763439]; all-trans-retinoic acid [PMID 33167477]; iron dichloride [PMID 35984750]; ozone [PMID 35430440].